mmp17b (ZFIN:ZDB-GENE-081107-17)
GO-CAM causal activity model. Organism: Danio rerio.

Annotated activities:
- mmp17b acts causally upstream of or within neural crest cell migration [PMID 24098510]